A KEGG ortholog group

Reactions catalysed
* (E,E)-Geranyllinalool + [Reduced NADPH---hemoprotein reductase] + Oxygen <=> (E,E)-4,8,12-Trimethyltrideca-1,3,7,11-tetraene + But-3-en-2-one + [Oxidized NADPH---hemoprotein reductase] + 2 H2O (R10562)

Pathways
* Diterpenoid biosynthesis (map00904)
* Biosynthesis of secondary metabolites (map01110)

Functional classification
* KEGG Orthology (KO) > Brite Hierarchies > Protein families: metabolism > Cytochrome P450
* Enzymes > 1. Oxidoreductases > 1.14  Acting on paired donors, with incorporation or reduction of molecular oxygen > 1.14.14  With reduced flavin or flavoprotein as one donor, and incorporation of one atom of oxygen into the other donor > 1.14.14.58  trimethyltridecatetraene synthase
* Enzymes > 1. Oxidoreductases > 1.14  Acting on paired donors, with incorporation or reduction of molecular oxygen > 1.14.14  With reduced flavin or flavoprotein as one donor, and incorporation of one atom of oxygen into the other donor > 1.14.14.59  dimethylnonatriene synthase
* Cytochrome P450 > Cytochrome P450, plant type > CYP92 family

Name of this ortholog: trimethyltridecatetraene/dimethylnonatriene synthase
KEGG ortholog K22639
Symbol: CYP92C5
EC: 1.14.14.58, 1.14.14.59

References
* Richter A et al. Characterization of Biosynthetic Pathways for the Production of the Volatile Homoterpenes DMNT and TMTT in Zea mays. Plant Cell 28:2651-2665 (2016) doi:10.1105/tpc.15.00919
